NDUFS4: innate immunity interactions
Curated in InnateDB. Organism: Homo sapiens.

NDUFS4 interacts with POLR2F (transcriptional regulation; NDUFS4 dna). chromatin immunoprecipitation assay, lymphocyte, Burkitt lymphoma cell line, PMID 23994473